1-Butanol
Rattus norvegicus, Comparative Toxicogenomics Database, MeSH D020001

1-Butanol results in decreased activity of protein:
- Pld1 (PMID 15652502)
- Pld2 (PMID 18344600)

1-Butanol results in increased expression of protein:
- Abca1 (PMID 17478430)

Interactions in context:
- 1-Butanol inhibits the reaction [AGT protein results in increased abundance of Epoprostenol] (PMID 14613874)
- 1-Butanol inhibits the reaction [AGT protein results in increased expression of PTGS2 protein] (PMID 14613874)
- 1-Butanol inhibits the reaction [AGT protein results in increased phosphorylation of AKT1 protein] (PMID 15525798)
- 1-Butanol inhibits the reaction [AGT protein results in increased phosphorylation of and results in increased activity of EGFR protein] (PMID 15525798)
- [AKR1B8 protein co-treated with NADP] affects the oxidation of 1-Butanol (PMID 18845131)
- 1-Butanol inhibits the reaction [Hydrogen Peroxide results in increased phosphorylation of and results in increased activity of AKT1 protein] (PMID 15705590)
- 1-Butanol inhibits the reaction [lysophosphatidic acid results in increased phosphorylation of AKT1 protein] (PMID 14769825)
- 1-Butanol inhibits the reaction [AVP protein results in increased abundance of Calcium] (PMID 11356622)
- 1-Butanol results in increased cleavage of and results in increased activity of CASP3 protein (PMID 22564901)
- Y 27632 inhibits the reaction [1-Butanol results in increased activity of and results in increased cleavage of CASP3 protein] (PMID 22564901)
- 1-Butanol results in increased cleavage of and results in increased activity of CASP9 protein (PMID 22564901)
- Y 27632 inhibits the reaction [1-Butanol results in increased activity of and results in increased cleavage of CASP9 protein] (PMID 22564901)
- 1-Butanol inhibits the reaction [Potassium Chloride results in increased phosphorylation of CREB1 protein] (PMID 18004999)
- 1-Butanol promotes the reaction [Toluene results in increased expression of CYP3A2 mRNA] (PMID 17209515)
- 1-Butanol inhibits the reaction [EGF protein binds to and results in increased degradation of EGFR protein] (PMID 11134345)
- 1-Butanol inhibits the reaction [EGF protein binds to and results in increased localization of EGFR protein] (PMID 11134345)
- 1-Butanol inhibits the reaction [EGF protein results in increased abundance of Phosphatidic Acids] (PMID 11134345)
- 1-Butanol inhibits the reaction [EGF protein results in increased phosphorylation of MAPK1 protein] (PMID 11134345)
- 1-Butanol inhibits the reaction [EGF protein results in increased phosphorylation of MAPK3 protein] (PMID 11134345)
- 1-Butanol inhibits the reaction [lysophosphatidic acid results in increased phosphorylation of EIF4EBP1 protein] (PMID 14769825)
- 1-Butanol inhibits the reaction [3-(N-phenylamino)-1,2-propanediol 1,2-dioleoyl ester analog results in increased expression of FOS mRNA] (PMID 15501433)
- 1-Butanol inhibits the reaction [Potassium Chloride results in increased expression of GAP43 mRNA] (PMID 18004999)
- 1-Butanol inhibits the reaction [P2RY1 protein affects the reaction [Nucleotides results in increased phosphorylation of and results in increased activity of MAPK1 protein]] (PMID 17620283)
- 1-Butanol inhibits the reaction [PLD1 protein affects the reaction [lysophosphatidic acid results in increased phosphorylation of MAPK1 protein]] (PMID 11243883)
- 1-Butanol inhibits the reaction [Potassium Chloride results in increased phosphorylation of MAPK1 protein] (PMID 18004999)
- 1-Butanol inhibits the reaction [P2RY1 protein affects the reaction [Nucleotides results in increased phosphorylation of and results in increased activity of MAPK3 protein]] (PMID 17620283)
- 1-Butanol inhibits the reaction [PLD1 protein affects the reaction [lysophosphatidic acid results in increased phosphorylation of MAPK3 protein]] (PMID 11243883)
- 1-Butanol inhibits the reaction [Potassium Chloride results in increased phosphorylation of MAPK3 protein] (PMID 18004999)
- 1-Butanol inhibits the reaction [dinitrophenyl-bovine serum albumin results in increased phosphorylation of and affects the localization of MS4A2 protein] (PMID 19794068)
- 1-Butanol results in increased phosphorylation of and affects the localization of MS4A2 protein (PMID 19794068)
- [1-Butanol inhibits the reaction [PLD2 protein results in increased chemical synthesis of Phosphatidic Acids]] affects the reaction [PENK protein binds to and results in increased activity of OPRM1 protein] (PMID 14720217)
- [1-Butanol inhibits the reaction [PRKCA protein binds to PLD1 protein]] which results in decreased activity of PLD1 protein (PMID 15652502)
- 1-Butanol inhibits the reaction [PLD2 protein results in increased chemical synthesis of Phosphatidic Acids] (PMID 14720217)
- 1-Butanol inhibits the reaction [AICA ribonucleotide results in increased activity of PRKCZ protein] (PMID 11978788)
- 1-Butanol inhibits the reaction [epigallocatechin gallate results in increased expression of PTGS2 protein] (PMID 15210717)
- 1-Butanol inhibits the reaction [Hydrogen Peroxide results in increased phosphorylation of PTK2B protein] (PMID 15705590)
- 1-Butanol inhibits the reaction [Potassium Chloride results in increased phosphorylation of PTK2B protein] (PMID 18004999)
- 1-Butanol inhibits the reaction [Hydrogen Peroxide results in increased phosphorylation of and results in increased activity of RPS6KB1 protein] (PMID 15705590)
- 1-Butanol inhibits the reaction [lysophosphatidic acid results in increased phosphorylation of RPS6KB1 protein] (PMID 14769825)
- 1-Butanol inhibits the reaction [AICA ribonucleotide results in increased localization of SLC2A4 protein] (PMID 11978788)
- 1-Butanol inhibits the reaction [Potassium Chloride results in increased expression of SYN1 mRNA] (PMID 18004999)
